pitpnaa (ZFIN:ZDB-GENE-040426-744)
Organism: Danio rerio
Type: Gene Ontology causal activity model

Annotated activities:
- pitpnaa acts causally upstream of or within chordate embryonic development [mutant phenotype: PMID 20545905]
- pitpnaa acts causally upstream of or within axonogenesis [mutant phenotype: PMID 16244667]
Other statements:
- pitpnaa (located in cytosol) [direct assay: PMID 20545905]
- pitpnaa (located in nucleus) [direct assay: PMID 20545905]